References for The TMEM18 (TMEM18) Family (TC 9.B.228)

Correia, A.S., S.C. Pereira, T. Morais, A.D. Martins, M.P. Monteiro, M.G. Alves, and P.F. Oliveira. (2022). Obesity-Related Genes Expression in Testes and Sperm Parameters Respond to GLP-1 and Caloric Restriction. Biomedicines 10:.
Larder, R., M.F.M. Sim, P. Gulati, R. Antrobus, Y.C.L. Tung, D. Rimmington, E. Ayuso, J. Polex-Wolf, B.Y.H. Lam, C. Dias, D.W. Logan, S. Virtue, F. Bosch, G.S.H. Yeo, V. Saudek, S. O'Rahilly, and A.P. Coll. (2017). Obesity-associated gene TMEM18 has a role in the central control of appetite and body weight regulation. Proc. Natl. Acad. Sci. USA 114: 9421-9426.